Pathway: oxidative phosphorylation
Organism: Rickettsia bellii (strain RML369-C)

Class: Energy metabolism

Member: Probable cytochrome c oxidase subunit 1, gene ctaD (RBE_0891), UniProt Q1RI42, EC 7.1.1.9
  4 Fe(II)-[cytochrome c] + O2 + 8 H(+)(in) = 4 Fe(III)-[cytochrome c] + 2 H2O + 4 H(+)(out) [RHEA:11436]
  Location: Cell membrane; Multi-pass membrane protein
  Function: Cytochrome c oxidase is the component of the respiratory chain that catalyzes the reduction of oxygen to water. Subunits 1-3 form the functional core of the enzyme complex. CO I is the catalytic subunit of the enzyme. Electrons originating in cytochrome c are transferred via the copper A center of subunit 2 and heme A of subunit 1 to the bimetallic center formed by heme A3 and copper B (By similarity).
